An enzyme class
Reactions measured:
- L-Phenylalanine + O2 + Tetrahydrobiopterin <-> H2O + L-Tyrosine + 6,7-Dihydrobiopterin
- L-Phenylalanine + O2 + 6-Methyltetrahydropterin <-> H2O + L-Tyrosine + 6-Methyldihydropterin
- L-Tryptophan + O2 + 6-Methyltetrahydropterin <-> H2O + 5-Hydroxytryptophan + 6-Methyldihydropterin
- L-Phenylalanine + O2 + Tetrahydrobiopterin <-> L-Tyrosine + 4a-Hydroxytetrahydrobiopterin
- L-Tryptophan + O2 + Tetrahydrobiopterin <-> 5-Hydroxy-L-tryptophan + 4a-Hydroxytetrahydrobiopterin
- L-Phenylalanine + O2 + 6,7-Dimethyl-tetrahydropteridine <-> H2O + L-Tyrosine + 6,7-Dimethyl-dihydropteridine
- L-Phenylalanine + O2 + Tetrahydrodictyopterin <-> L-Tyrosine + 4a-Hydroxytetrahydrodictyopterin

EC 1.14.16.1, phenylalanine 4-monooxygenase (SABIO-RK enzyme)
Other names: L-phenylalanine,tetrahydrobiopterin:oxygen oxidoreductase (4-hydroxylating); phenylalaninase; phenylalanine 4-hydroxylase; phenylalanine hydroxylase
Class: Oxidoreductases > Acting on paired donors with incorporation of molecular oxygen > With reduced pteridine as one donor, and incorporation of one atom of oxygen